Organism: Homo sapiens

Components:
PCGF2 (Polycomb group RING finger protein 2, UniProt P35227)
PHC1 (Polyhomeotic-like protein 1, UniProt P78364)
RING1 (E3 ubiquitin-protein ligase RING1, UniProt Q06587)
CBX8 (Chromobox protein homolog 8, UniProt Q9HC52)

EC: 2.3.2.27
Evidence: biological system reconstruction evidence based on inference from background scientific knowledge used in manual assertion (ECO:0005547)
References: PMID 34592789, PMID 34680880, PMID 34009336, PMID 33202645, PMID 28087428

Complex: Polycomb repressive complex 1, RING1-PCGF2-CBX8-PHC1 variant
Complex Portal accession: CPX-2621
Also called: RING1A-PCGF2-CBX8-PHC1 complex; cPRC1.2 complex; Canonical PRC1 complex

E3 ubiquitin-protein ligase that acts as a transcriptional repressor by mediating the monoubiquitination of Lys-119 of histone H2A, compacting chromatin, stalling RNA polymerase II and transcriptionally silencing genes. CBX8 appears to be active during mitosis and interacts with the phosphatidylinositol 3,4,5-trisphosphate 3-phosphatase and dual-specificity protein phosphatase PTEN (P60484).

Properties: The RING1 and PCGF component associate through extensive contacts between partially hydrophilic surfaces of their RING fingers, forming a heterodimeric RING ubiquitin ligase. The Ub-like motif in RING1 binds the CBX protein. Ub-like motifs of PCGF2/4 proteins bind PHC family members. PRC1 aggregates may form in a cooperativity-driven, hierarchical manner, for example through heterodimerization of RING1-RING2. MBT domain (IPR004092) proteins are often found associated with these complexes.

Gene Ontology: chromatin (GO:0000785); heterochromatin formation (GO:0031507); PRC1 complex (GO:0035102); negative regulation of DNA-templated transcription (GO:0045892); histone ubiquitin ligase activity (H2A-K119 specific) (GO:0140862)